D-threonate 4-kinase
Rhea reaction RHEA:52388

Enzyme classification: EC 2.7.1.219, D-threonate 4-kinase
Equation: D-threonate + ATP = 4-O-phospho-D-threonate + ADP + H(+)
Participants:
- D-threonate: CHEBI:45912; formula C4H7O5, charge -1; SMILES O=C([O-])[C@@H](O)[C@H](O)CO
- ATP [ATP(4−)]: CHEBI:30616; formula C10H12N5O13P3, charge -4; SMILES Nc1ncnc2c1ncn2[C@@H]1O[C@H](COP(=O)([O-])OP(=O)([O-])OP(=O)([O-])[O-])[C@@H](O)[C@H]1O
- 4-O-phospho-D-threonate [4-O-phosphonato-D-threonate(3−)]: CHEBI:136590; formula C4H6O8P, charge -3; SMILES O=C([O-])[C@@H](O)[C@H](O)COP(=O)([O-])[O-]
- ADP [ADP(3−)]: CHEBI:456216; formula C10H12N5O10P2, charge -3; SMILES Nc1ncnc2c1ncn2[C@@H]1O[C@H](COP(=O)([O-])OP(=O)([O-])[O-])[C@@H](O)[C@H]1O
- H(+) [hydron]: CHEBI:15378; formula H, charge 1; SMILES [H+]
Reaction SMILES (left to right): O=C([O-])[C@@H](O)[C@H](O)CO.NC1=NC=NC2=C1N=CN2[C@@H]1O[C@H](COP(=O)([O-])OP(=O)([O-])OP(=O)([O-])[O-])[C@@H](O)[C@H]1O>>O=C([O-])[C@@H](O)[C@H](O)COP(=O)([O-])[O-].NC1=NC=NC2=C1N=CN2[C@@H]1O[C@H](COP(=O)([O-])OP(=O)([O-])[O-])[C@@H](O)[C@H]1O.[H+]
Status: approved, chemically balanced.
Cross-references: MetaCyc RXN-18596; KEGG R11784

Enzymes curated in Swiss-Prot (4 proteins, 4 organisms):
- Bordetella bronchiseptica (strain ATCC BAA-588 / NCTC 13252 / RB50) (Alcaligenes bronchisepticus): dtnK, D-threonate kinase (A0A0H3LX82; experimental; PMID:27402745)
- Cupriavidus necator (strain ATCC 17699 / DSM 428 / KCTC 22496 / NCIMB 10442 / H16 / Stanier 337) (Ralstonia eutropha): dtnK, D-threonate kinase (Q0K4F6; experimental; PMID:27402745)
- Pectobacterium atrosepticum (strain SCRI 1043 / ATCC BAA-672) (Erwinia carotovora subsp. atroseptica): dtnK, D-threonate kinase (Q6D0N7; experimental; PMID:27402745)
- Salmonella typhimurium (strain LT2 / SGSC1412 / ATCC 700720): dtnK, D-threonate kinase (Q8ZRS5; experimental; PMID:27402745)

Literature: PMID:27402745
